Molybdopterin biosynthesis in Sulfurovum sp. (strain NBC37-1)

Class: Cofactor biosynthesis

Member: GTP 3',8-cyclase, gene moaA (SUN_0211), UniProt A6Q6R2, EC 4.1.99.22
  GTP + AH2 + S-adenosyl-L-methionine = (8S)-3',8-cyclo-7,8-dihydroguanosine 5'-triphosphate + 5'-deoxyadenosine + L-methionine + A + H(+) [RHEA:49576]
  Cofactors: [4Fe-4S] cluster
  Evidence for the pathway: by sequence model
Member: Cyclic pyranopterin monophosphate synthase, gene moaC (SUN_0070), UniProt A6Q6C1, EC 4.6.1.17
  (8S)-3',8-cyclo-7,8-dihydroguanosine 5'-triphosphate = cyclic pyranopterin phosphate + diphosphate [RHEA:49580]
  Evidence for the pathway: by sequence model
